Pathway figure: Retinal phosphoproteome
Paper: Comprehensive characterization of the adult ND4 Swiss Webster mouse retina: Using discovery-based mass spectrometry to decipher the total proteome and phosphoproteome. Jarrod C. Harman, et al. Mol Vis. 2018;24:875-889. PMC6334985, F7
Text mining of the figure suggests these Homo sapiens genes: RBP1, LAMC1, LAMB2, CP, EGFLAM, CPLX4, CRB1, ROM1, RHO, PTPRE, GUCY2D, GABPA, RDH13, TUB, CHM, RP2, RGS7, NES, ERC2, FSCN2, OTX2, AIPL1, MEF2D, XPA, CRK, APOE, PRPH2, ABCA4, CNGB3, RHD, CAT, ADAM9, GNAT1, GNB1, PITPNM2, HTT, PDE6D, BAS, ESRRB, C3, RS1, USH2A, CABP4, TRPM1, GNGT1, NDUFS4, RP1, OAT, RDH12, CRX, BHLHE23, GPHN, PTPRF, UNC119, GTS, AR, MYH10, PRPF31, RB1, GPX4, BBS2

Caption: Ingenuity pathway analysis (IPA) Core Analysis downstream effects depicts protein enrichments within our total retinal phosphoproteome across the top five retina-specific components of a larger network of proteins categorized within IPA under “Ophthalmic Disease”. These proteins can be found in Appendix 1. Each protein network is displayed by individual function (the single item listed on the right side) and geographic distribution within the cell. These graphics are intended to aid researchers to identify proteins of interest as they relate to ophthalmic pathologies. The five retinal networks are: (A) Abnormal morphology of the retina; # of molecules: 99, P < 4.28E-08. B: Abnormal morphology of photoreceptors; # of molecules: 50, P < 8.36E-09. C: *Retinal Degeneration; # of molecules: 71, P < 4.09E-06. D: *Degeneration of photoreceptors; # of molecules: 42, P < 2.27E-06. E: Abnormal electrophysiology of the eye; # of molecules: 46, P < 6.52E-09. *graphic contains proteins with z-scores high enough for IPA to predict signaling effects (blue lines, which also represent an inhibitory effect), whereas gray lines reflect no predicted effect, and yellow lines indicate findings are inconsistent with the state of downstream molecule. Color intensity of protein node reflects expression ratio magnitude (here, Sequest-HT score).
